Lipoprotein biosynthesis (N-acyl transfer) in Vibrio vulnificus (strain YJ016)

Class: Protein modification

Member: Apolipoprotein N-acyltransferase, gene lnt (VV0913), UniProt Q7MN04, EC 2.3.1.269
  N-terminal S-1,2-diacyl-sn-glyceryl-L-cysteinyl-[lipoprotein] + a glycerophospholipid = N-acyl-S-1,2-diacyl-sn-glyceryl-L-cysteinyl-[lipoprotein] + a 2-acyl-sn-glycero-3-phospholipid + H(+) [RHEA:48228]
  Location: Cell inner membrane; Multi-pass membrane protein
  Function: Catalyzes the phospholipid dependent N-acylation of the N-terminal cysteine of apolipoprotein, the last step in lipoprotein maturation.
  Evidence for the pathway: by sequence model
